S-Adenosylhomocysteine
Homo sapiens, Comparative Toxicogenomics Database, MeSH D012435

S-Adenosylhomocysteine results in decreased activity of protein:
- CARM1, PRMT1, PRMT5, PRMT6, PRMT7 (PMID 33577917)
- DNMT1 (PMID 16037419)

S-Adenosylhomocysteine results in decreased expression of mRNA:
- COL1A1, COL1A2 (PMID 15983038)

S-Adenosylhomocysteine results in increased expression of mRNA:
- PPARGC1A (PMID 23056435)

Interactions in context:
- AHCY results in increased hydrolysis of S-Adenosylhomocysteine (PMID 26974671)
- catechol inhibits the reaction [[S-Adenosylhomocysteine co-treated with Hemin] results in increased expression of ALAS2 mRNA] (PMID 24141029)
- [S-Adenosylhomocysteine co-treated with Hemin] results in increased expression of ALAS2 mRNA (PMID 24141029)
- catechol inhibits the reaction [[S-Adenosylhomocysteine co-treated with Hemin] results in increased expression of HBB mRNA] (PMID 24141029)
- [S-Adenosylhomocysteine co-treated with Hemin] results in increased expression of HBB mRNA (PMID 24141029)
- catechol inhibits the reaction [[S-Adenosylhomocysteine co-treated with Hemin] results in increased expression of HMBS mRNA] (PMID 24141029)
- [S-Adenosylhomocysteine co-treated with Hemin] results in increased expression of HMBS mRNA (PMID 24141029)

Effects on cell and tissue processes:
- [Hydrogen Peroxide affects amino acid biosynthetic process] which results in increased abundance of S-Adenosylhomocysteine, in Myocytes, Cardiac, Cell Line, Transformed (PMID 35227738)
- [Ribavirin affects amino acid metabolic process] which results in decreased abundance of S-Adenosylhomocysteine, in Lung, Cell Line, Tumor (PMID 36529159)
- catechol promotes the reaction [[Hemin co-treated with S-Adenosylhomocysteine] results in increased hemoglobin biosynthetic process], in K562 Cells (PMID 24141029)
- [Hemin co-treated with S-Adenosylhomocysteine] results in increased hemoglobin biosynthetic process, in K562 Cells (PMID 24141029)
- S-Adenosylhomocysteine promotes the reaction [[Hemin co-treated with catechol] results in increased hemoglobin biosynthetic process], in K562 Cells (PMID 24141029)
- [bufalin affects purine nucleoside metabolic process] which results in increased abundance of S-Adenosylhomocysteine, in A549 Cells (PMID 36924737)
- S-Adenosylhomocysteine affects response to oxidative stress, in Serum (PMID 24676906)
- [[CHD8 protein affects the susceptibility to Chlorpyrifos] which affects S-adenosylhomocysteine metabolic process] which affects the abundance of S-Adenosylhomocysteine, in Neural Stem Cells, Cell Line (PMID 34259569)
- [[CHD8 protein affects the susceptibility to O,O-diethyl O-3,5,6-trichloro-2-pyridyl phosphate] which affects S-adenosylhomocysteine metabolic process] which affects the abundance of S-Adenosylhomocysteine, in Neural Stem Cells, Cell Line (PMID 34259569)
- [Hydrogen Peroxide results in increased S-adenosylmethionine metabolic process] which results in decreased abundance of S-Adenosylhomocysteine, in Neural Stem Cells, Cell Line, Tumor (PMID 27624276)
